Reduction, androstenedione leads to Decrease, circulating testosterone levels
Key event relationship 3229, AOP-Wiki
Upstream event: Reduction, androstenedione
Downstream event: Decrease, circulating testosterone levels

Taxa (evidence): mammals (high)
Life stages: All life stages (high)
Sex: Mixed (high)

Part of:
- Inhibition of 17α-hydrolase/C 10,20-lyase (Cyp17A1) activity leads to birth reproductive defects (cryptorchidism) in male (mammals) (AOP 288)

Description:
This key event relationship links a decrease in androstenedione to a decrease in testosterone.
17-beta-hydroxysteroid dehydrogenase (17-beta-HSD) is an enzyme responsible for synthesis of testosterone from androstenedione, hence if androstenedione decrease, there will be a lack of substrate for this enzymatic reaction to occur, which may affect testosterone levels. Decreased levels of the precursor androstenedione results in reduced levels of testosterone (Flück, 2017; Lawrence, 2022; Naamneh Elzenaty, 2022; O’Donnell, 2022; Ye, 2014).

Evidence collection:
The KER describes a generally recognized and understood process, i.e. canonical knowledge. The aim of the literature search was therefore to identify review articles and book chapters that summarise the canonical knowledge. PubMed was searched using key words related to steroidogenesis. The search was restricted to reviews from the last 10 years.

Biological plausibility:
The synthesis of testosterone from androstenedione by 17-beta-HSD is a well-studied and generally recognized process and the biological plausibility of the KER therefore is high.
17-beta-HSD is an enzyme responsible for synthesis of testosterone from androstenedione. There are several isoforms of the enzyme. 17-beta-HSD3 is the main enzyme in humans converting androstenedione to testosterone, whereas both 17-beta-HSD1 and 17-beta-HSD3 can perform the conversion in rodents. Reduced levels of the precursor androstenedione will result in reduced levels of testosterone (Flück, 2017; Lawrence, 2022; Naamneh Elzenaty, 2022; O’Donnell, 2022; Ye, 2014).

Empirical evidence:
A high-throughput assay using the H295R cell line showed that chemical exposure that resulted in reduced androstenedione reduced testosterone levels (Karmaus, 2016).

Uncertainties and inconsistencies:
Testosterone can also be synthesised by 3-beta-hydroxysteroid dehydrogenase (3-beta-HSD) from androstenediol. Reduced levels could therefore also be due to reduced levels of the precursor androstenediol.

Taxonomic applicability:
Taxonomic applicability
Androstenedione and testosterone are present in mammals (O'Donnell, 2022).
Life stage applicability
Androstenedione and testosterone are present from fetal period throughout life (Naamneh Elzenaty, 2022).
Sex applicability
Androstenedione and testosterone are present both in males and females (Naamneh Elzenaty, 2022).

References:
Flück CE & Pandey AV (2017). Testicular Steroidogenesis. In Simoni, M & Huhtaniemi IT (Eds.) Endocrinology of the Testis and Male Reproduction. (1st ed., pp. 343-371) Endocrinology. Cham: Springer International Publishing. https://doi.org/10.1007/978-3-319-44441-3.
Karmaus AL, Colleen M. Toole, Dayne L. Filer, Kenneth C. Lewis, Matthew T. Martin, High-Throughput Screening of Chemical Effects on Steroidogenesis Using H295R Human Adrenocortical Carcinoma Cells, Toxicological Sciences, Volume 150, Issue 2, April 2016, Pages 323–332, https://doi.org/10.1093/toxsci/kfw002
Lawrence BM, O’Donnell L, Smith LB, and Rebourcet D. 2022. ‘New Insights into Testosterone Biosynthesis: Novel Observations from HSD17B3 Deficient Mice.’ International Journal of Molecular Sciences 23 (24). https://doi.org/10.3390/ijms232415555.
Naamneh Elzenaty R, du Toit T, and Flück CE. 2022. ‘Basics of Androgen Synthesis and Action.’ Best Practice & Research. Clinical Endocrinology & Metabolism 36 (4): 101665. https://doi.org/10.1016/j.beem.2022.101665.
O’Donnell L, Whiley PAF, and Loveland KL. 2022. ‘Activin A and Sertoli Cells: Key to Fetal Testis Steroidogenesis.’ Frontiers in Endocrinology 13: 898876. https://doi.org/10.3389/fendo.2022.898876.
Ye L, Guo J, and Ge RS. 2014. ‘Environmental Pollutants and Hydroxysteroid Dehydrogenases.’ Vitamins and Hormones 94: 349–90. https://doi.org/10.1016/B978-0-12-800095-3.00013-4.